WARS2 (Homo sapiens): relations recorded in HumanCyc
Pathway Commons derived these pairs by rule from the database's reactions. Any PMIDs belong to those reactions, and may not test the pair.

WARS2 catalyses a step that follows the step catalysed by SLC3A2; SLC7A5; SLC7A8.
WARS2 catalyses a step that precedes the step catalysed by AK1; AK2; AK3 [PMID 218813, 10828066]; AK4; AK5 [PMID 10215863]; AK7; AK8; AMPD1; AMPD2 [PMID 7646062, 15646034]; AMPD3; NT5C1A [PMID 8967393, 11133996]; NT5C1B; NT5C2; NT5C3A; NT5E.